Pathway: L-histidine degradation into L-glutamate
Organism: Natranaerobius thermophilus (strain ATCC BAA-1301 / DSM 18059 / JW/NM-WN-LF)

Class: Amino-acid degradation

Sub-pathway: N-formimidoyl-L-glutamate from L-histidine
Step 1 of 3: Histidine ammonia-lyase, gene hutH (Nther_2820), UniProt B2A3D9, EC 4.3.1.3
  L-histidine = trans-urocanate + NH4(+) [RHEA:21232]
  Location: Cytoplasm
  Evidence for the pathway: by sequence model
Step 2 of 3: Urocanate hydratase, gene hutU (Nther_2819), UniProt B2A3D8, EC 4.2.1.49
  4-imidazolone-5-propanoate = trans-urocanate + H2O [RHEA:13101]
  Cofactors: NAD(+)
  Location: Cytoplasm
  Evidence for the pathway: by sequence model
